iron(III) salmochelin esterase
Rhea reaction RHEA:60392

Enzyme classification: EC 3.1.1.109, iron(III) salmochelin esterase
Equation: Fe(III)-C-5-deoxy-beta-D-glucosyl-enterobactin + H2O = Fe(III)-{di[N-(2,3-dihydroxybenzoyl)-L-seryl]-N-(C-5-[deoxy-beta-D-glucosyl]-2,3-dihydroxybenzoyl)-L-serine} + H(+)
Left side:
- Fe(III)-C-5-deoxy-beta-D-glucosyl-enterobactin [Fe(III)-C-5-deoxy-β-D-glucosyl-enterobactin(3−)]: CHEBI:143772; formula C36H31FeN3O20, charge -3; SMILES O=C1N[C@H]2COC(=O)[C@@H]3COC(=O)[C@H](COC2=O)NC(=O)c2cc([C@@H]4O[C@H](CO)[C@@H](O)[C@H](O)[C@H]4O)cc4c2O[Fe-3]25(Oc6cccc1c6O2)(Oc1cccc(c1O5)C(=O)N3)O4
- H2O [water]: CHEBI:15377; formula H2O, charge 0; SMILES O
Right side:
- Fe(III)-{di[N-(2,3-dihydroxybenzoyl)-L-seryl]-N-(C-5-[deoxy-beta-D-glucosyl]-2,3-dihydroxybenzoyl)-L-serine} [Fe(III)-{di[N-(2,3-dihydroxybenzoyl)-L-seryl]-N-(C-5-[deoxy-β-D-glucosyl]-2,3-dihydroxybenzoyl)-L-serinate}(4−)]: CHEBI:143774; formula C36H32FeN3O21, charge -4; SMILES O=C1N[C@H](C(=O)[O-])COC(=O)[C@@H]2COC(=O)[C@H](CO)NC(=O)c3cccc4c3O[Fe-3]35(Oc6cc([C@@H]7O[C@H](CO)[C@@H](O)[C@H](O)[C@H]7O)cc1c6O3)(O4)Oc1cccc(c1O5)C(=O)N2
- H(+) [hydron]: CHEBI:15378; formula H, charge 1; SMILES [H+]
Reaction SMILES (left to right): [H][C@]12COC(=O)[C@]3([H])COC(=O)[C@]([H])(COC1=O)NC(=O)C1=C4O[Fe-3]56(OC7=CC=CC(=C7O5)C(=O)N2)(OC2=CC=CC(=C2O6)C(=O)N3)OC4=CC([C@@H]2O[C@H](CO)[C@@H](O)[C@H](O)[C@H]2O)=C1.[H]O[H]>>O=C1N[C@H](C(=O)[O-])COC(=O)[C@@H]2COC(=O)[C@H](CO)NC(=O)C3=C4O[Fe-3]56(OC7=CC([C@@H]8O[C@H](CO)[C@@H](O)[C@H](O)[C@H]8O)=CC1=C7O5)(OC4=CC=C3)OC1=CC=CC(=C1O6)C(=O)N2.[H+]
Status: approved, chemically balanced.
Cross-references: MetaCyc RXN-20022

Enzymes curated in Swiss-Prot (1 proteins, 1 organisms):
- Escherichia coli O6:H1 (strain CFT073 / ATCC 700928 / UPEC): iroD, Iron(III) salmochelin esterase (A0A0H2V660; experimental; PMID:16076215)

Literature: PMID:16076215
